Pathway figure: Pathway of hyphal formation
Paper: PMC7161696
Candidate Homo sapiens genes, from OCR of the figure and alias matching: OFD1, OPA2, LMO1, CDC42, TPK1, NRG1
